Curated chemical-gene interactions, Comparative Toxicogenomics Database
Organism: Homo sapiens

The compound analog results in decreased expression of mRNA:
- AKT1, AP3D1, APOBEC3F, DBNL, HFE, HLA-A, HLA-DRB3, HLA-H, ID2, SECTM1, TAFAZZIN, TIRAP, TLR6, TOLLIP (PMID 24821434)

The compound results in increased expression of protein:
- APAF1, BAX, CASP3, CASP9 (PMID 24987704)
- CD63, CEACAM8 (PMID 23726862)
- HMOX1 (PMID 19429248)

The compound results in increased secretion of protein:
- ALB, MMP9, MPO (PMID 23726862)

The compound analog results in increased expression of mRNA:
- KIF13B, KITLG (PMID 24821434)
- CXCL8 (PMID 27060086)

The compound results in increased phosphorylation of protein:
- MAPK1, MAPK3 (PMID 23416263)
- TP53 (PMID 24987704)

The compound results in decreased expression of protein:
- BCL2 (PMID 24987704)
- CR1 (PMID 23726862)

The compound analog affects the expression of mRNA:
- CASP7, HMOX1 (PMID 22960666)

The compound results in increased cleavage of protein:
- CASP3 (PMID 26028148)

The compound results in decreased activity of protein:
- CAT (PMID 23416263)

The compound analog results in increased secretion of protein:
- CXCL8 (PMID 27060086)

The compound results in decreased expression of mRNA:
- HMOX1 (PMID 25618551)

The compound results in increased activity of protein:
- MMP9 (PMID 23726862)

The compound affects the localization of protein:
- NFE2L2 (PMID 19429248)

The compound results in increased expression of mRNA:
- SOD2 (PMID 25618551)

Interactions in context:
- [Air Pollutants results in increased abundance of the compound] which results in decreased expression of BCL2 protein (PMID 36982514)
- [Air Pollutants results in increased abundance of [Benzo(a)pyrene co-treated with the compound]] which results in decreased expression of CA9 protein (PMID 36982514)
- [Air Pollutants results in increased abundance of the compound] which results in decreased expression of CA9 protein (PMID 36982514)
- Acetylcysteine inhibits the reaction [the compound results in decreased activity of CAT protein] (PMID 23416263)
- [Antigens, Dermatophagoides co-treated with the compound] results in increased expression of CCL17 mRNA (PMID 29792201)
- [Antigens, Dermatophagoides co-treated with the compound] results in decreased expression of CCL2 mRNA (PMID 29792201)
- [Antigens, Dermatophagoides co-treated with the compound] results in increased expression of CCL26 mRNA (PMID 29792201)
- [Air Pollutants results in increased abundance of [Benzo(a)pyrene co-treated with the compound]] which results in increased expression of CDKN1A mRNA (PMID 36982514)
- [Air Pollutants results in increased abundance of [Benzo(a)pyrene co-treated with the compound]] which results in increased expression of CDKN1A protein (PMID 36982514)
- [Air Pollutants results in increased abundance of the compound] which results in decreased expression of CDKN1A protein (PMID 36982514)
- [Air Pollutants results in increased abundance of the compound] which results in increased expression of CDKN1A protein (PMID 36982514)
- [Air Pollutants results in increased abundance of [Benzo(a)pyrene co-treated with the compound]] which results in decreased expression of CDKN1B protein (PMID 36982514)
- [Antigens, Dermatophagoides co-treated with the compound] results in increased expression of CLCA1 mRNA (PMID 29792201)
- [Antigens, Dermatophagoides co-treated with the compound] results in increased expression of CXCL8 mRNA (PMID 29792201)
- [Air Pollutants results in increased abundance of [Benzo(a)pyrene co-treated with the compound]] which results in increased expression of CYP1A1 mRNA (PMID 36982514)
- [Air Pollutants results in increased abundance of [Benzo(a)pyrene co-treated with the compound]] which results in increased expression of CYP1A1 protein (PMID 36982514)
- [Antigens, Dermatophagoides co-treated with the compound] results in increased expression of CYP1A1 mRNA (PMID 29792201)
- [Air Pollutants results in increased abundance of [Benzo(a)pyrene co-treated with the compound]] which results in decreased expression of DKK4 protein (PMID 36982514)
- [Air Pollutants results in increased abundance of [Benzo(a)pyrene co-treated with the compound]] which results in decreased expression of EPAS1 protein (PMID 36982514)
- [Air Pollutants results in increased abundance of the compound] which results in decreased expression of EPAS1 protein (PMID 36982514)
- [Air Pollutants results in increased abundance of [Benzo(a)pyrene co-treated with the compound]] which results in decreased expression of HIF1A protein (PMID 36982514)
- [Air Pollutants results in increased abundance of the compound] which results in decreased expression of HIF1A protein (PMID 36982514)
- the compound inhibits the reaction [potassium bromate results in increased expression of HMOX1 mRNA] (PMID 25618551)
- [Antigens, Dermatophagoides co-treated with the compound] results in increased expression of IL6 mRNA (PMID 29792201)
- Acetylcysteine inhibits the reaction [the compound results in increased phosphorylation of MAPK1 protein] (PMID 23416263)
- Acetylcysteine inhibits the reaction [the compound results in increased phosphorylation of MAPK3 protein] (PMID 23416263)
- [Antigens, Dermatophagoides co-treated with the compound] results in increased expression of MUC1 mRNA (PMID 29792201)
- [Antigens, Dermatophagoides co-treated with the compound] results in increased expression of MUC5AC mRNA (PMID 29792201)
- [Air Pollutants results in increased abundance of [Benzo(a)pyrene co-treated with the compound]] which results in decreased expression of NFKB1 protein (PMID 36982514)
- [Antigens, Dermatophagoides co-treated with the compound] results in increased expression of NQO1 mRNA (PMID 29792201)
- [Air Pollutants results in increased abundance of [Benzo(a)pyrene co-treated with the compound]] which results in decreased expression of PON3 protein (PMID 36982514)
- [Air Pollutants results in increased abundance of [Benzo(a)pyrene co-treated with the compound]] which results in decreased oxidation of PRDX1 protein modified form (PMID 36982514)
- [Air Pollutants results in increased abundance of the compound] which results in decreased oxidation of PRDX1 protein modified form (PMID 36982514)
- [Air Pollutants results in increased abundance of [Benzo(a)pyrene co-treated with the compound]] which results in decreased expression of SIRT2 protein (PMID 36982514)
- [Antigens, Dermatophagoides co-treated with the compound] results in increased expression of SLC26A4 mRNA (PMID 29792201)
- [Air Pollutants results in increased abundance of [Benzo(a)pyrene co-treated with the compound]] which results in decreased expression of SOD2 protein (PMID 36982514)
- the compound inhibits the reaction [potassium bromate results in increased expression of SOD2 mRNA] (PMID 25618551)
- [Air Pollutants results in increased abundance of [Benzo(a)pyrene co-treated with the compound]] which results in increased expression of TP53 protein (PMID 36982514)
- [Air Pollutants results in increased abundance of the compound] which results in increased expression of TP53 protein (PMID 36982514)
- [Antigens, Dermatophagoides co-treated with the compound] results in increased expression of TSLP mRNA (PMID 29792201)

Effects on cell and tissue processes:
- the compound results in increased apoptotic DNA fragmentation, in Fibroblasts, Cell Line (PMID 26028148)
- the compound inhibits the reaction [Cisplatin results in increased apoptotic process], in A549 Cells (PMID 29879412)
- the compound results in decreased ATP biosynthetic process, in Epithelial Cells, Cell Line, Tumor (PMID 27255187)
- the compound analog results in increased cell death, in Bronchi, Epithelium, Cell Line (PMID 27060086)
- the compound results in increased cell death, in Epithelial Cells, Cell Line, Tumor (PMID 27255187)
- the compound affects cell population proliferation, in Colon, Cell Line, Tumor (PMID 25813935)
- the compound affects cell population proliferation, in Lung, Cell Line, Tumor (PMID 25813935)
- the compound results in decreased cell population proliferation, in Skin, Cell Line, Tumor (PMID 25813935)
- the compound results in decreased cell population proliferation, in HT29 Cells (PMID 25813935)
- [Air Pollutants results in increased abundance of [Benzo(a)pyrene co-treated with the compound]] which results in decreased cellular metabolic process, in Trophoblasts, Cells, Cultured (PMID 36982514)
- [Air Pollutants results in increased abundance of the compound] which results in decreased cellular metabolic process, in Trophoblasts, Cells, Cultured (PMID 36982514)
- the compound inhibits the reaction [potassium bromate results in increased DNA metabolic process], in Lung, Epithelial Cells, Cell Line (PMID 25618551)
- the compound affects glutathione metabolic process, in Lung, Cell Line, Tumor (PMID 24987704)
- [the compound affects glutathione metabolic process] which results in decreased abundance of Glutathione, in Lung, Cell Line, Tumor (PMID 24987704)
- [the compound co-treated with Cisplatin] results in decreased necrotic cell death, in A549 Cells (PMID 29879412)
- the compound results in increased negative regulation of mitotic cell cycle, in Lung, Cell Line, Tumor (PMID 24987704)
- benzoylcarbonyl-aspartyl-glutamyl-valyl-aspartyl-fluoromethyl ketone inhibits the reaction [the compound results in increased positive regulation of apoptotic process], in Lung, Cell Line, Tumor (PMID 24987704)
- the compound results in increased positive regulation of apoptotic process, in Lung, Cell Line, Tumor (PMID 24987704)
- the compound inhibits the reaction [potassium bromate results in increased positive regulation of cell death], in Lung, Epithelial Cells, Cell Line (PMID 25618551)
- the compound results in decreased positive regulation of mitochondrial membrane potential, in Lung, Cell Line, Tumor (PMID 24987704)
- Acetylcysteine inhibits the reaction [the compound results in increased positive regulation of reactive oxygen species biosynthetic process], in Lung, Cell Line, Tumor (PMID 24987704)
- the compound inhibits the reaction [potassium bromate results in increased positive regulation of reactive oxygen species biosynthetic process], in Lung, Epithelial Cells, Cell Line (PMID 25618551)
- the compound results in increased positive regulation of reactive oxygen species biosynthetic process, in Lung, Cell Line, Tumor (PMID 24987704)
- the compound inhibits the reaction [Cisplatin results in increased reactive oxygen species biosynthetic process], in A549 Cells (PMID 29879412)
- the compound inhibits the reaction [Cisplatin results in increased reactive oxygen species biosynthetic process], in Caco-2 Cells (PMID 29879412)
- the compound inhibits the reaction [Cisplatin results in increased reactive oxygen species biosynthetic process], in HeLa Cells (PMID 29879412)
- the compound inhibits the reaction [Cisplatin results in increased reactive oxygen species biosynthetic process], in Liver, Cell Line, Tumor (PMID 29879412)
- the compound results in decreased reactive oxygen species biosynthetic process, in HeLa Cells (PMID 29879412)
- the compound results in increased reactive oxygen species biosynthetic process, in Human Umbilical Vein Endothelial Cells (PMID 27255187)
- the compound results in increased reactive oxygen species metabolic process, in HT29 Cells (PMID 25813935)
- the compound results in increased reactive oxygen species metabolic process, in Skin, Cell Line, Tumor (PMID 25813935)
- the compound affects regulation of neutrophil degranulation, in Neutrophils (PMID 23726862)
- the compound inhibits the reaction [Cisplatin results in increased superoxide anion generation], in A549 Cells (PMID 29879412)
- the compound inhibits the reaction [Cisplatin results in increased superoxide anion generation], in Caco-2 Cells (PMID 29879412)
- the compound inhibits the reaction [Cisplatin results in increased superoxide anion generation], in HeLa Cells (PMID 29879412)
- the compound inhibits the reaction [Cisplatin results in increased superoxide anion generation], in Liver, Cell Line, Tumor (PMID 29879412)

Compound: ceric oxide (MeSH C030583)
